RSK-2
Homo sapiens, Phospho.ELM

Substrates and sites (9):
- MEF2C (myocyte enhancer factor 2C): S192 MSPGVTHRPPSAGNTGGLMGG; PMID 17630987
- CREB1 (cAMP responsive element binding protein 1): S133 KRREILSRRPSYRKILNDLSS; PMID 11698596
- NFATC4 (nuclear factor of activated T cells 4): S676 FYVSNGRRKRSPTQSFRFLPV; PMID 15657420
- FOS (Fos proto-oncogene, AP-1 transcription factor subunit): S362 PSCAAAHRKGSSSNEPSSDSL; PMID 9920881, 11585927
- RRN3 (RNA polymerase I transcription factor RRN3): S649 GSPPVLYMQPSPL; PMID 12620228
- ATF4 (activating transcription factor 4): S245 SPSTRGSPNRSLPSPGVLCGS; PMID 15109498
- BAD (BCL2 associated agonist of cell death): S75 GAVEIRSRHSSYPAGTEDDEG; PMID 10558990
- DAPK1 (death associated protein kinase 1): S289 DTQQALSRKASAVNMEKFKKF; PMID 16213824
- CDKN1B (cyclin dependent kinase inhibitor 1B): T198 PKKPGLRRRQT; PMID 14504289
